Signed pathway graph from BioCarta. Organism: Homo sapiens.

AhR/HSP90/HSP90/TCDD is a complex of tcdd, HSP90/HSP90/XAP2, AHR
AhR/HSP90/HSP90/TCDD activates or gives rise to (+) AhR/HSP90/HSP90/TCDD
HSP90/HSP90/XAP2 is a complex of AhR/HSP90/HSP90/TCDD
AhR/TCDD is a complex of AhR/HSP90/HSP90/TCDD
AhR/Arnt/TCDD is a complex of ARNT, AhR/TCDD

Genes (2): AHR, ARNT

Pathway: ahr signal transduction pathway